EFCAB6
Organism: Homo sapiens
Identifier: Q5THR3
Protein name: EF-hand calcium-binding domain-containing protein 6

Regulation collected from pathway and interaction resources:
AR (Androgen receptor) regulates transcription of EFCAB6 [HTRIdb; PMID 20610535]
Binding partners, no direction known: AR [HPRD, NetPath; PMID 12612053]; PARK7 [HPRD, Lit-BM-17, NetPath; PMID 12612053]

Intercellular roles and location: intracellular
NetPath pathways: Androgen receptor (AR)